C2CD5: pathway-derived functional interactions
Reactome functional interaction network. Organism: Homo sapiens.

- C2CD5 acts on [activation] CALM3, EXOC1, EXOC2, EXOC3, EXOC4, EXOC5, EXOC6, EXOC7, EXOC8, MYO1C, RALA.
- C2CD5 is acted on by [catalysis] AKT2.
- C2CD5 is functionally linked, without direction, to [same reaction] MYH9, MYO5A, RAB10, RAB11A, RAB13, RAB14, RAB8A, RAC1, RHOQ.